MCMBP
Organism: Homo sapiens
Identifier: Q9BTE3
Protein name: Mini-chromosome maintenance complex-binding protein

Regulation collected from pathway and interaction resources:
1. MYC (Myc proto-oncogene protein) activates MCMBP [SPIKE; PMID 17093053]
2. AR (Androgen receptor) regulates transcription of MCMBP [HTRIdb; PMID 20610535]
3. FOXP3 (Forkhead box protein P3) regulates transcription of MCMBP [HTRIdb; PMID 20554955]
4. GLI1 (Transcription activator GLI1) induces transcription of MCMBP [TFactS; PMID 19095649]
5. Binding partners, no direction known: ASL [HINT, HuRI, IntAct; PMID 26871637, 32296183]; ATG10 [SPIKE; PMID 20562859]; DDIT3 [HPRD, HuRI, SPIKE; PMID 16189514, 17145710]; DDIT3 [HPRD, HuRI, SPIKE; PMID 16189514, 17145710]; FKBP5 [HINT, HuRI, IntAct, Lit-BM-17; PMID 33961781, 35271311, 25036637, 32296183]; KEAP1 [HINT, HuRI; PMID 19615732]; MCM2 [HINT, InnateDB, IntAct; PMID 22540012, 24299456, 33961781]; MCM3 [HINT, InnateDB, IntAct; PMID 17296731, 22540012, 24299456, 33961781]; MCM4 [HINT, InnateDB, IntAct; PMID 17296731, 22540012, 24299456]; MCM5 [HINT, InnateDB, IntAct; PMID 17296731, 22540012, 24299456, 33961781]; MCM6 [HINT, InnateDB, IntAct; PMID 17296731, 22540012, 24299456]; MCM7 [HINT, HuRI, InnateDB, IntAct; PMID 17296731, 22540012, 24299456, 26871637, 25416956, 32296183]; MCM8 [HINT, IntAct; PMID 22540012, 24299456]; PRTFDC1 [HINT, HuRI, IntAct; PMID 26871637, 32296183]; SMC3 [HINT, InnateDB, IntAct; PMID 22540012, 24299456]; TECPR1 [SPIKE; PMID 20562859]; USP7 [HINT, Lit-BM-17; PMID 19615732, 24190967]

Intercellular roles and location: intracellular